# Lidocaine and prilocaine
KEGG drug D02740
Also called: Lidocaine and propitocaine; Emla (TN); Oraqix (TN)

## Properties
  Component: Lidocaine, Prilocaine

## Efficacy
  Anesthetic (topical)

## Metabolism
  Enzyme: CYP1A2, CYP3A4

## Class
  Metabolizing enzyme substrate
  DG01892  CYP1A2 substrate
  DG01633  CYP3A/CYP3A4 substrate
  DG02913  CYP3A4 substrate

## Products
  LIDOCAINE AND PRILOCAINE (Actavis Pharma), LIDOCAINE AND PRILOCAINE (Amneal Pharmaceuticals of New York LLC), LIDOCAINE AND PRILOCAINE (E. Fougera & Co. a division of Fougera Pharmaceuticals), LIDOCAINE AND PRILOCAINE (Hi-Tech Pharmacal), LIDOCAINE AND PRILOCAINE (MAJOR Pharmaceuticals), LIDOCAINE AND PRILOCAINE (NuCare Pharamceuticals), LIDOCAINE AND PRILOCAINE (Proficient Rx LP), APRIZIO PAK (PureTek Corporation), DERMACINRX EMPRICAINE (PureTek Corporation), DERMACINRX EMPRICAINE II (PureTek Corporation), NUVAKAAN II (PureTek Corporation), APRIZIO PAK II (PureTek Corporation), NUVAKAAN (PureTek Corporation), DERMACINRX PRIZOPAK (PureTek Corporation), LIDO-PRILO CAINE PACK (TMIG), LIDOCAINE AND PRILOCAINE (Teligent Pharma), LIDOCAINE AND PRILOCAINE CREAM (SOLA Pharmaceuticals), PRILO PATCH (PureTek Corporation), PRIZOTRAL II (PureTek Corporation), PRIZOTRAL (PureTek Corporation)

## Classification
  Anatomical Therapeutic Chemical (ATC) classification > N NERVOUS SYSTEM > N01 ANESTHETICS > N01B ANESTHETICS, LOCAL > N01BB Amides > N01BB52 Lidocaine, combinations
  Anatomical Therapeutic Chemical (ATC) classification > N NERVOUS SYSTEM > N01 ANESTHETICS > N01B ANESTHETICS, LOCAL > N01BB Amides > N01BB54 Prilocaine, combinations
  USP drug classification > Anesthetics > Local Anesthetics > Lidocaine/ Prilocaine
  Therapeutic category of drugs in Japan > 1  Agents affecting nervous system and sensory organs > 12  Agents affecting peripheral nervous system > 121  Local anesthetics > 1219  Others
  Drug groups > Metabolizing enzyme substrate > DG01892  CYP1A2 substrate
  Drug groups > Metabolizing enzyme substrate > DG01633  CYP3A/CYP3A4 substrate > DG02913  CYP3A4 substrate
  New drug approvals in Europe [br08329.html] > European public assessment reports (EPAR) authorised medicine
  New drug approvals in Japan [br08318.html] > Drugs with new active ingredients
  Drug metabolizing enzymes and transporters [br08309.html] > Drug metabolizing enzymes
  Pharmacogenomic biomarkers [br08341.html] > Polymorphisms and mutations affecting drug response

## Comment
  Lidocaine is primarily metabolized by CYP1A2 and CYP3A4.
  Therapeutic category: 1219
  ATC code: N01BB52 N01BB54
  Product: D02740<JP/US>

## Cross-references
  CAS: 101362-25-8
  PubChem: 47205816
